CellML model, repository louis-cf-lin/GI-mathematical-modelling: A quantitative model of gastric smooth muscle cellular activation

Publication: PMID 17486452

This CellML version of the model has been encoded by the model author, Alberto Corrias, and is known to produce correct results in JSim and CellMLSimulator. It also passes the online PyCml validation tests with no errors or warnings. This model includes the specification of four pseudo ICC stimulus pulses with a 20s period. More information and simulation results can be found at the Computational Bioengineering Laboratory.
The coordinated activity of the enteric nervous system (ENS), interstitial cells of Cajal (ICC), and smooth muscle (SM) cells is required to generate gastric motility. While the ICC provide a constant source of electrical activity, and can be regarded as the pacemaker of the gastrointestinal (GI) system, the ENS adds an extra level of control. In combination the ICC and ENS act as a stimulus, causing the SM cells to contract and generate slow wave activity in the GI. These regular, autonomous depolarisations are then propagated via gap junctions to the neighbouring SM cells in the gut wall.
SM cells themselves are unable to generate or propagate slow waves autonomously. Instead they response to the electrical stimuli generated by neighbouring ICC as voltage-dependent ion channels embedded within their cell surface membrane become activated and other extracellular ligands and intracellular second messengers (such as calcium ions) also modify the response of the SM cells. As such, the inherent complexity of such a system quickly becomes apparent, and the role of mathematical models in dissecting the system and characterising the different functions of each individual component becomes clear. However, while computational models of cardiac electrophysiology have advanced considerably over the past few years, to date, models of gastric electrophysiology have been limited by the absence of single cell models which form the foundation for the more complex, large scale, integrated models.
In the present study Alberto Corrias and Martin Buist address this issue by presenting an electrophysiolgical model of a single gastric SM cell. The model parameters are based on real, experimentally recorded, physiological data, and the model has also been kept relatively simple to make it computationally efficient, and therefore suitable for embedding within multicellular simulations.
The complete original paper reference is cited below:
A quantitative model of gastric smooth muscle cellular activation, Alberto Corrias and Martin L. Buist, 2007, Annals of Biomedical Engineering, 35, 1595-1607. PubMed ID: 17486452

Component Neural_input
  values: Ach = 1e-05 millimolar
Component Gap_junction
  values: Gcouple = 1.3 conductance units
Component Environment
  values: T = 310 Temperature units, T_exp = 297 Temperature units, F = 96486 F units, R = 8314.4 R units, Q10Ca = 2.1, Q10K = 1.365, Q10Na = 2.45, Ca_o = 2.5 millimolar, Na_o = 137 millimolar, K_o = 5.9 millimolar
  FoRT = F / (R * T)
  RToF = R * T / F
  T_correction_Ca = Q10Ca^((T - T_exp) / 10)
  T_correction_K = Q10K^((T - T_exp) / 10)
  T_correction_Na = Q10Na^((T - T_exp) / 10)
  T_correction_BK = 1.1 * (T - T_exp)
Component SM_Membrane
  values: Cm_SM = 77 capacitance units, Vol_SM = 3500 volume units, Vm_SM = -69.75 voltage units, Ca_i = 8e-05 millimolar, Na_i = 10 millimolar, K_i = 164 millimolar
  d(Vm_SM)/dtime = (-1) * 1 / Cm_SM * (I_Na_SM + I_Ltype_SM + I_LVA_SM + I_kr_SM + I_ka_SM + I_BK_SM + I_NSCC_SM + I_bk_SM + (-1) * I_stim)
  d(Ca_i)/dtime = ((-1) * I_Ltype_SM + (-1) * I_LVA_SM) / (2 * 0.001 * F * Vol_SM) + (-1) * J_CaSR_SM
Component I_stim
  values: period = 20 time units, delta_VICC = 59 voltage units, t_ICCpeak = 0.098 time units, t_ICCplateau = 7.582 time units, t_ICC_stimulus = 10 time units, V_decay = 37.25 voltage units
  stim_start = {period * 1 if time > period * 1 and time <= period * 2; period * 2 if time > period * 2 and time <= period * 3; period * 3 if time > period * 3 and time <= period * 4; period * 4 if time > period * 4 and time <= period * 5; otherwise 0}
  local_time = time - (stim_start + t_ICCpeak)
  I_stim = {Gcouple * delta_VICC if local_time < t_ICCpeak; Gcouple * delta_VICC * 1 / (1 + exp((local_time - 8) / 1)) if local_time >= t_ICCpeak and local_time <= t_ICCplateau; Gcouple * V_decay * 1 / (1 + exp((local_time - 8) / 0.15)) if local_time > t_ICCplateau and local_time < t_ICC_stimulus; otherwise 0}
Component d_Ltype_SM
  values: d_Ltype_SM = 0
  d_inf_Ltype_SM = 1 / (1 + exp((Vm_SM + 17) / (-4.3)))
  tau_d_Ltype_SM = T_correction_Ca * 0.00047
  d(d_Ltype_SM)/dtime = (d_inf_Ltype_SM - d_Ltype_SM) / tau_d_Ltype_SM
Component f_Ltype_SM
  values: f_Ltype_SM = 0.95
  f_inf_Ltype_SM = 1 / (1 + exp((Vm_SM + 43) / 8.9))
  tau_f_Ltype_SM = T_correction_Ca * 0.086
  d(f_Ltype_SM)/dtime = (f_inf_Ltype_SM - f_Ltype_SM) / tau_f_Ltype_SM
Component f_ca_Ltype_SM
  values: f_ca_Ltype_SM = 1
  f_ca_inf_Ltype_SM = 1 - 1 / (1 + exp((Ca_i - 8.999e-05 - 0.000214) / (-1.31e-05)))
  tau_f_ca_Ltype_SM = T_correction_Ca * 0.002
  d(f_ca_Ltype_SM)/dtime = (f_ca_inf_Ltype_SM - f_ca_Ltype_SM) / tau_f_ca_Ltype_SM
Component I_Ltype_SM
  values: G_max_Ltype = 65 conductance units
  E_Ca = 0.5 * RToF * ln(Ca_o / Ca_i)
  I_Ltype_SM = G_max_Ltype * f_Ltype_SM * d_Ltype_SM * f_ca_Ltype_SM * (Vm_SM - E_Ca)
Component J_CaSR_SM
  values: J_max_CaSR = 317.05 millimolar per millisecond
  J_CaSR_SM = J_max_CaSR * (Ca_i * 1)^1.34
Component d_LVA_SM
  values: d_LVA_SM = 0.02
  d_inf_LVA_SM = 1 / (1 + exp((Vm_SM + 27.5) / (-10.9)))
  tau_d_LVA_SM = T_correction_Ca * 0.003
  d(d_LVA_SM)/dtime = (d_inf_LVA_SM - d_LVA_SM) / tau_d_LVA_SM
Component f_LVA_SM
  values: f_LVA_SM = 0.99
  f_inf_LVA_SM = 1 / (1 + exp((Vm_SM + 15.8) / 7))
  tau_f_LVA_SM = T_correction_Ca * 0.00758 * exp(Vm_SM * 0.00817)
  d(f_LVA_SM)/dtime = (f_inf_LVA_SM - f_LVA_SM) / tau_f_LVA_SM
Component I_LVA_SM
  values: G_max_LVA = 0.18 conductance units
  E_Ca = 0.5 * RToF * ln(Ca_o / Ca_i)
  I_LVA_SM = G_max_LVA * f_LVA_SM * d_LVA_SM * (Vm_SM - E_Ca)
Component d_BK_SM
  d_BK_SM = 1 / (1 + exp(Vm_SM / (-17) - 2 * ln(Ca_i / 0.001)))
Component I_BK_SM
  values: G_max_BK = 45.7 conductance units
  E_K = RToF * ln(K_o / K_i)
  I_BK_SM = (G_max_BK + T_correction_BK) * d_BK_SM * (Vm_SM - E_K)
Component I_bk_SM
  values: G_max_bk = 0.0144 conductance units
  E_K = RToF * ln(K_o / K_i)
  I_bk_SM = G_max_bk * (Vm_SM - E_K)
Component xr1_SM
  values: xr1_SM = 0
  xr1_inf_SM = 1 / (1 + exp((Vm_SM + 27) / (-5)))
  tau_xr1_SM = T_correction_K * 0.08
  d(xr1_SM)/dtime = (xr1_inf_SM - xr1_SM) / tau_xr1_SM
Component xr2_SM
  values: xr2_SM = 0.82
  xr2_inf_SM = 0.2 + 0.8 / (1 + exp((Vm_SM + 58) / 10))
  tau_xr2_SM = T_correction_K * (-0.707 + 1.481 * exp((Vm_SM + 36) / 95))
  d(xr2_SM)/dtime = (xr2_inf_SM - xr2_SM) / tau_xr2_SM
Component I_kr_SM
  values: G_max_kr_SM = 35 conductance units
  E_K = RToF * ln(K_o / K_i)
  I_kr_SM = G_max_kr_SM * xr1_SM * xr2_SM * (Vm_SM - E_K)
Component m_Na_SM
  values: m_Na_SM = 0.005
  m_inf_Na = 1 / (1 + exp((Vm_SM + 47) / (-4.8)))
  tau_m_Na = T_correction_Na * (Vm_SM * (-0.017) * 0.001 + 0.00044)
  d(m_Na_SM)/dtime = (m_inf_Na - m_Na_SM) / tau_m_Na
Component h_Na_SM
  values: h_Na_SM = 0.05787
  h_inf_Na = 1 / (1 + exp((Vm_SM + 78) / 3))
  tau_h_Na = T_correction_Na * (Vm_SM * (-0.25) * 0.001 + 0.0055)
  d(h_Na_SM)/dtime = (h_inf_Na - h_Na_SM) / tau_h_Na
Component I_Na_SM
  values: G_max_Na_SM = 3 conductance units
  E_Na = RToF * ln(Na_o / Na_i)
  I_Na_SM = G_max_Na_SM * h_Na_SM * m_Na_SM * (Vm_SM - E_Na)
Component xa1_SM
  values: xa1_SM = 0.00414
  xa1_inf_SM = 1 / (1 + exp((Vm_SM + 26.5) / (-7.9)))
  tau_xa1_SM = T_correction_K * (0.0318 + 0.175 * exp((-0.5) * ((Vm_SM + 44.4) / 22.3)^2))
  d(xa1_SM)/dtime = (xa1_inf_SM - xa1_SM) / tau_xa1_SM
Component xa2_SM
  values: xa2_SM = 0.72
  xa2_inf_SM = 0.1 + 0.9 / (1 + exp((Vm_SM + 65) / 6.2))
  tau_xa2_SM = T_correction_K * 0.09
  d(xa2_SM)/dtime = (xa2_inf_SM - xa2_SM) / tau_xa2_SM
Component I_ka_SM
  values: G_max_ka_SM = 9 conductance units
  E_K = RToF * ln(K_o / K_i)
  I_ka_SM = G_max_ka_SM * xa1_SM * xa2_SM * (Vm_SM - E_K)
Component m_NSCC_SM
  values: m_NSCC_SM = 0
  m_inf_NSCC_SM = 1 / (1 + exp((Vm_SM + 25) / (-20)))
  tau_m_NSCC_SM = 1 / (1 + exp((Vm_SM + 66) / (-26))) * 0.15
  d(m_NSCC_SM)/dtime = (m_inf_NSCC_SM - m_NSCC_SM) / tau_m_NSCC_SM
Component I_NSCC_SM
  values: E_NSCC = -28 voltage units, G_max_NSCC_SM = 50 conductance units
  f_ca_NSCC_SM = 1 / (1 + (Ca_i / 0.0002)^(-4))
  rach_NSCC_SM = 1 / (1 + 0.01 / Ach)
  I_NSCC_SM = G_max_NSCC_SM * m_NSCC_SM * f_ca_NSCC_SM * rach_NSCC_SM * (Vm_SM - E_NSCC)